# Prkci, protein kinase C, iota (Mus musculus)

Lipid-related gene in the LIPID MAPS Proteome Database (LMP000862). Gene ID 18759. UniProt Q5DTK3.

Synonyms: 2310021H13Rik; AI427505; PKClambda; Pkci; Pkcl; Prkcl; aPKClambda; mKIAA4165
Map Location: 3 A3 3 14.65 cM
Catalytic Activity: ATP + a protein = ADP + a phosphoprotein.
Similarity: Contains AGC-kinase C-terminal domain.
Similarity: Contains protein kinase domain.
GO function: ATP binding (IEA); phospholipid binding (IEA); protein kinase C activity (IEA); zinc ion binding (IEA)
GO process: actin filament organization (IMP); cell-cell junction organization (IEA); cell migration (IEA); cellular protein localization (IEA); cellular response to insulin stimulus (IEA); establishment of apical/basal cell polarity (IMP); eye photoreceptor cell development (IMP); Golgi vesicle budding (IEA); intracellular signal transduction (IEA); negative regulation of glial cell apoptotic process (IEA); negative regulation of neuron apoptotic process (IEA); positive regulation of endothelial cell apoptotic process (IEA); positive regulation of glial cell proliferation (IEA); positive regulation of neuron projection development (IEA); positive regulation of NF-kappaB transcription factor activity (IEA); response to interleukin-1 (IEA)
GO component: apical part of cell (IDA); apical plasma membrane (IDA); cell leading edge (IEA); cytoplasm (IDA); cytosol (IEA); extracellular vesicular exosome (IEA); Golgi membrane (IEA); intercellular bridge (IEA); microtubule cytoskeleton (IEA); nucleus (IDA); protein complex (IEA); tight junction (IEA)
Domains: AGC-kinase, C-terminal; Diacylglycerol/phorbol-ester binding; Phox/Bem1p; Protein kinase C; Protein kinase C-like, phorbol ester/diacylglycerol-binding domain; Protein kinase domain; Protein kinase, ATP binding site; Protein kinase, C-terminal; Protein kinase-like domain; Serine/threonine-protein kinase, active site; Serine/threonine/dual specificity protein kinase, catalytic domain